Pathway: NAD(+) biosynthesis
Organism: Rhodococcus opacus (strain B4)

Class: Cofactor biosynthesis

Sub-pathway: NAD(+) from deamido-NAD(+) (ammonia route)
Step 1 of 1: NH(3)-dependent NAD(+) synthetase, gene nadE (ROP_64860), UniProt C1B1N8, EC 6.3.1.5
  deamido-NAD(+) + NH4(+) + ATP = AMP + diphosphate + NAD(+) + H(+) [RHEA:21188]
  Evidence for the pathway: by sequence model
